Target: GATD3
Organism: Homo sapiens
Identifier: P0DPI2
Protein name: Glutamine amidotransferase-like class 1 domain-containing protein 3, mitochondrial

Regulation collected from pathway and interaction resources:
- FOXP3 (Forkhead box protein P3) regulates transcription of GATD3 [HTRIdb; PMID 20554955]
- Transcription factors without a cited paper, each regulates transcription of GATD3: RARA [JASPAR, RegNetwork, TRED, DoRothEA confidence C]
- hsa-miR-23a-3p targets the mRNA of GATD3 [miRecords; PMID 12808467, 15066185]
- Binding partners, no direction known: FRA10AC1 [HPRD, SPIKE; PMID 16169070]

Intercellular roles and location: intracellular